Relations of Homo sapiens 13-dihydrodaunorubicin in Comparative Toxicogenomics Database, through Pathway Commons

13-dihydrodaunorubicin is produced from daunorubicin.